MNXR158862: Alpha-Amylase

Reaction: maltoheptaose (MNXM1092276) + 2 beta-D-fructose (MNXM1364098) = Maltononaose (MNXM1103698) + 2 H2O (WATER)
Mass and charge balanced.
Compounds:
- maltoheptaose (MNXM1092276; chebi:62010), C42H72O36, charge 0, SMILES O=C[C@H](O)[C@@H](O)[C@H](O[C@H]1O[C@H](CO)[C@@H](O[C@H]2O[C@H](CO)[C@@H](O[C@H]3O[C@H](CO)[C@@H](O[C@H]4O[C@H](CO)[C@@H](O[C@H]5O[C@H](CO)[C@@H](O[C@H]6O[C@H](CO)[C@@H](O)[C@H](O)[C@H]6O)[C@H](O)[C@H]5O)[C@H](O)[C@H]4O)[C@H](O)[C@H]3O)[C@H](O)[C@H]2O)[C@H](O)[C@H]1O)[C@H](O)CO
- beta-D-fructose (MNXM1364098; chebi:28645), C6H12O6, charge 0, SMILES OC[C@H]1O[C@](O)(CO)[C@@H](O)[C@@H]1O
- Maltononaose (MNXM1103698; biggM:CE2838), C54H92O46, charge 0, SMILES OC[C@@H]1O[C@@H](O[C@@H]2[C@@H](O)[C@H](O)[C@H](O[C@@H]3[C@@H](O)[C@H](O)[C@H](O[C@@H]4[C@@H](O)[C@H](O)[C@H](O[C@@H]5[C@@H](O)[C@H](O)[C@H](O[C@H]6[C@H](O)[C@@H](O)[C@@H](O[C@H]7[C@H](O)[C@@H](O)[C@@H](O[C@H]8[C@H](O)[C@@H](O)[C@@H](O[C@H]9[C@H](O)[C@@H](O)C(O)O[C@@H]9CO)O[C@@H]8CO)O[C@@H]7CO)O[C@@H]6CO)O[C@H]5CO)O[C@H]4CO)O[C@H]3CO)O[C@H]2CO)[C@@H](O)[C@H](O)[C@H]1O
- H2O (WATER; mnx:WATER), H2O, charge 0, SMILES [H]O[H]

The same reaction in each source database:
- BiGG HMR_8570 (Alpha-Amylase): 2 D-Fructose + Maltoheptaose = 2 H2O H2O + Maltononaose
